Undecaprenyl-diphospho-N-acetylmuramoyl-(N-acetylglucosamine)-L-alanyl-D-glutaminyl-L-lysyl-D-alanyl-D-alanine (cpd03488) in ModelSEED biochemistry

formula C94H155N9O25P2, charge -2, mass 1871.0

Synonyms: Undecaprenyl-diphospho-N-acetylmuramoyl-(N-acetylglucosamine)-L- alanyl-D-glutaminyl-L-lysyl-D-alanyl-D-alanine

BiGG uaaAgtla

Formed in:
- ATP + NH3 + Undecaprenyl-diphospho-N-acetylmuramoyl-(N-acetylglucosamine)-L-alanyl-D-glutamyl-L-lysyl-D-alanyl-D-alanine <=> ADP + Phosphate + H+ + Undecaprenyl-diphospho-N-acetylmuramoyl-(N-acetylglucosamine)-L-alanyl-D-glutaminyl-L-lysyl-D-alanyl-D-alanine (rxn03406, EC 6.3.1.2)
Consumed in:
- Undecaprenyl-diphospho-N-acetylmuramoyl-(N-acetylglucosamine)-L-alanyl-D-glutaminyl-L-lysyl-D-alanyl-D-alanine + 5 Glycyl-tRNA(Gly) <=> 5 H+ + Undecaprenyl-diphospho-N-acetylmuramoyl-(N-acetylglucosamine)-L- alanyl-D-glutaminyl-L-lysyl-(glycyl)5-D-alanyl-D-alanine + 5 tRNA(Gly) (rxn06836, EC 2.3.2.10)